Causal activity model. Organism: Mus musculus.

1. activity of Bcl7a [PMID 29213114]
   occurs in: neuron [PMID 29213114]
   is causally upstream of or within motor behavior [PMID 29213114]

2. activity of Bcl7a [PMID 29213114]
   occurs in: Purkinje cell [PMID 29213114]
   is causally upstream of or within neuron projection arborization [PMID 29213114]

3. activity of Bcl7a [PMID 29213114]
   occurs in: brain [PMID 29213114]

4. activity of Bcl7b [PMID 29213114]
   occurs in: brain [PMID 29213114]

5. activity of Bcl7a [PMID 29213114]
   is causally upstream of or within embryo development [PMID 29213114]

Gene products: Bcl7a, Bcl7b

Model: Bcl7a mouse PMID:29213114